Organism: Arabidopsis thaliana
Source: AraCyc PMN 17

Steps:
1. L-pentahomomethionine + 2 dioxygen + 2 reduced [NADPH-hemoprotein reductase] => (E)-8-(methylsulfanyl)octanal oxime + CO2 + 3 H2O + 2 oxidized [NADPH-hemoprotein reductase] (EC 1.14.14.42)
   enzyme: CYP79F2 pentahomomethionine monooxygenase, encoded by AT1G16400.1
   enzyme: homomethionine N-monooxygenase, encoded by AT1G79370
2. (E)-8-(methylsulfanyl)octanal oxime + dioxygen + a reduced [NADPH-hemoprotein reductase] => 1-(methylsulfanyl)-8-aci-nitrooctane + H2O + an oxidized [NADPH-hemoprotein reductase]
   enzyme: CYP83A1 8-methylthiooctanaldoxime monooxygenase, encoded by AT4G13770.1
3. 1-(methylsulfanyl)-8-aci-nitrooctane + glutathione => (Z)-1-(glutathion-S-yl)-N-hydroxy-ω-(methylsulfanyl)octan-1-imine + H2O (spontaneous)
4. (Z)-1-(glutathion-S-yl)-N-hydroxy-ω-(methylsulfanyl)octan-1-imine + H2O => (Z)-1-(L-cysteinylglycin-S-yl)-N-hydroxy-ω-(methylsulfanyl)octan-1-imine + L-glutamate (EC 3.4.19.16)
   enzyme: glucosinolate gamma-glutamyl hydrolase, encoded by AT4G30540
5. (Z)-1-(L-cysteinylglycin-S-yl)-N-hydroxy-ω-(methylsulfanyl)octan-1-imine + H2O => (Z)-1-(L-cystein-S-yl)-N-hydroxy-ω-(methylsulfanyl)octan-1-imine + glycine (EC 3.4.13.23)
   no enzyme is linked to this step in the database
6. (Z)-1-(L-cystein-S-yl)-N-hydroxy-ω-(methylsulfanyl)octan-1-imine + H2O => (Z)-ω-(methylsulfanyl)octyl-thiohydroximate + pyruvate + ammonium (EC 4.4.1.13)
   enzyme: cysteine-S-conjugate beta-lyase, encoded by AT4G28410, AT2G24850
   enzyme: alkylthiohydroximate C-S lyase, encoded by AT2G20610; evidence: PMID 14871316. Note: Three lines of evidence were shown to indicate SUR1 is a C-S lyase in glucosinolate biosynthesis: 1) in vivo feeding experiment to the SUR1 mutant plant with p-hydroxyphenylacetaldoxime accumulated the expected C-S lyase substrate S-(p-hydroxyphenylacetohydroximoyl)-L-cysteine; 2) the SUR1 mutant accumulates much less of all glucosinolates measured, compared with the wild type plants, including methionine-, tryptophan- and phenylalanine-derived glucosinolates. It indicates that SUR1 is involved in the C-S lyase step for all glucosinolate biosynthesis; 3) the enzyme activity was further confirmed with the recombinant protein in E. coli, with a commonly used C-S lyase substrate djenkolic acid.
7. (Z)-1-(L-cysteinylglycin-S-yl)-N-hydroxy-ω-(methylsulfanyl)octan-1-imine + H2O => (Z)-ω-(methylsulfanyl)octyl-thiohydroximate + L-seryl-glycine (EC 4.4.1)
   enzyme: enzyme, encoded by AT4G28410, AT2G24850
   enzyme: alkylthiohydroximate C-S lyase, encoded by AT2G20610; evidence: PMID 14871316. Note: Three lines of evidence were shown to indicate SUR1 is a C-S lyase in glucosinolate biosynthesis: 1) in vivo feeding experiment to the SUR1 mutant plant with p-hydroxyphenylacetaldoxime accumulated the expected C-S lyase substrate S-(p-hydroxyphenylacetohydroximoyl)-L-cysteine; 2) the SUR1 mutant accumulates much less of all glucosinolates measured, compared with the wild type plants, including methionine-, tryptophan- and phenylalanine-derived glucosinolates. It indicates that SUR1 is involved in the C-S lyase step for all glucosinolate biosynthesis; 3) the enzyme activity was further confirmed with the recombinant protein in E. coli, with a commonly used C-S lyase substrate djenkolic acid.
   follows step 4
8. UDP-α-D-glucose + (Z)-ω-(methylsulfanyl)octyl-thiohydroximate => H+ + 7-(methylsulfanyl)heptyl-desulfoglucosinolate + UDP (EC 2.4.1.195)
   enzyme: UDP-glucose:thiohydroximate S-glucosyltransferase, encoded by AT1G24100; evidence: PMID 15584955. Note: The recombinant enzyme was in vitro assayed with the commercially available substrate phenylacetothiohydroximate. And the product was confirmed as the expected desulfobenzylglucosinolate. UGT74B1 does not act with IAA, or salicylic acid. The UGT74B1 mutant accumulates less than half of all glucosinolates measured, compared with the wild type plants, including methionine-, tryptophan- and phenylalanine-derived glucosinolates. It indicates that UGT74B1 is involved in the glucosylation step for all glucosinolate biosynthesis.
   follows step 6
9. 7-(methylsulfanyl)heptyl-desulfoglucosinolate + 3'-phosphoadenylyl-sulfate => adenosine 3',5'-bisphosphate + H+ + 7-(methylsulfanyl)heptyl-glucosinolate (EC 2.8.2.38)
   enzyme: 7-methylthioheptyldesulfoglucosinolate sulfotransferase, encoded by AtSOT17 (AT1G18590); evidence: PMID 15358770, 16367753, 19077143. Note: Three sulfotransferases have been identified to specifically catalyze the sulfo transferring reaction involved in glucosinolate biosynthesis. Substrate specificity varies among the three genes in the same ecotype (C24) and between ecotypes (C24 versus Col). AtSOT16 (C24) has broad substrate specificities. Tryptophan and phenylalanine-derived desulfoglucosinolates (desulfoGS) are the best substrates. Also accepts methionine-derived desulfoGS of chain length C3, C4, C5, C6, C7 and C8, although at much lower activities. AtSOT17 (C24) has narrow substrate specificities. Does not act upon tryptophan-derived desulfoGS. Phenylalanine-derived benzyldesulfoglucosinolate is the best substrate. Also accepts methionine derived desulfoGS but has a strong preference for longer side chains, C6, C7 and C8. AtSOT18 (C24) also has narrow substrate specificities. Does not act upon tryptophan-derived desulfoGS. Accepts phenylalanine-derived desulfoGS. Also accepts methionine derived desulfoGS but has a strong preference of longer side chains, C6, C7 and C8. AtSOT18 (Col) has broad substrate specificities with trytophan, phenylalanine and methionine-derived desulfoGS. Here the enzyme data of ATSOT17 came from the C24 ecotype.
   enzyme: 7-methylthioheptyldesulfoglucosinolate sulfotransferase, encoded by AtSOT16 (AT1G74100); evidence: PMID 15358770, 16367753, 19077143. Note: Three sulfotransferases have been identified to specifically catalyze the sulfo transferring reaction involved in glucosinolate biosynthesis. Substrate specificity varies among the three genes in the same ecotype (C24) and between ecotypes (C24 versus Col). AtSOT16 (C24) has broad substrate specificities. Tryptophan and phenylalanine-derived desulfoglucosinolates (desulfoGS) are the best substrates. Also accepts methionine-derived desulfoGS of chain length C3, C4, C5, C6, C7 and C8, although at much lower activities. AtSOT17 (C24) has narrow substrate specificities. Does not act upon tryptophan-derived desulfoGS. Phenylalanine-derived benzyldesulfoglucosinolate is the best substrate. Also accepts methionine derived desulfoGS but has a strong preference for longer side chains, C6, C7 and C8. AtSOT18 (C24) also has narrow substrate specificities. Does not act upon tryptophan-derived desulfoGS. Accepts phenylalanine-derived desulfoGS. Also accepts methionine derived desulfoGS but has a strong preference of longer side chains, C6, C7 and C8. AtSOT18 (Col) has broad substrate specificities with trytophan, phenylalanine and methionine-derived desulfoGS. Here, the enzyme data of AtSOT16 came from the C24 ecotype.
   enzyme: 7-methylthioheptyldesulfoglucosinolate sulfotransferase, encoded by AtSOT18 (AT1G74090); evidence: PMID 15358770, 16367753, 19077143. Note: Three sulfotransferases have been identified to specifically catalyze the sulfo transferring reaction involved in glucosinolate biosynthesis. Substrate specificity varies among the three genes in the same ecotype (C24) and between ecotypes (C24 versus Col). AtSOT16 (C24) has broad substrate specificities. Tryptophan and phenylalanine-derived desulfoglucosinolates (desulfoGS) are the best substrates. Also accepts methionine-derived desulfoGS of chain length C3, C4, C5, C6, C7 and C8, although at much lower activities. AtSOT17 (C24) has narrow substrate specificities. Does not act upon tryptophan-derived desulfoGS. Phenylalanine-derived benzyldesulfoglucosinolate is the best substrate. Also accepts methionine derived desulfoGS but has a strong preference for longer side chains, C6, C7 and C8. AtSOT18 (C24) also has narrow substrate specificities. Does not act upon tryptophan-derived desulfoGS. Accepts phenylalanine-derived desulfoGS. Also accepts methionine derived desulfoGS but has a strong preference of longer side chains, C6, C7 and C8. AtSOT18 (Col) has broad substrate specificities with trytophan, phenylalanine and methionine-derived desulfoGS. Here the enzyme data of AtSOT18 came from the Col ecotype.
10. 7-(methylsulfanyl)heptyl-glucosinolate + dioxygen + NADPH + H+ => 7-(methylsulfinyl)heptyl-glucosinolate + H2O + NADP+ (EC 1.14.13.237)
   enzyme: Flavin-containing monooxygenase FMO GS-OX5, encoded by GS-OX5 (AT1G12140); evidence: PMID 18799661
   enzyme: Flavin-containing monooxygenase FMO GS-OX4, encoded by GS-OX4 (AT1G62570); evidence: PMID 18799661
   enzyme: aliphatic glucosinolate S-oxygenase, encoded by AT5G07800, AT1G62600
   enzyme: 7-methylthioheptylglucosinolate S-oxygenase, encoded by GS-OX1 (AT1G65860), GS-OX2 (AT1G62540), GS-OX3 (AT1G62560)

Genes (29): CYP79F2, CYP79C1, CYP83A1, AT4G30540, AT4G28410, SUR1, TAT3, UGT74B1, SOT17, SOT16, SOT18, FMO GS-OX5, FMO GS-OX4, AT5G07800, FMO GS-OX1, AT1G62600, FMO GS-OX2, FMO GS-OX3, CYP79F1, CYP79C2, UGT74F1, AT1G63390, AT5G61290, AT1G12160, AT1G12130, AT1G63370, AT1G62620, GGT4, AT4G28420

This is the pathway glucosinolate biosynthesis from pentahomomethionine

Identifier: PWYQT-4474
Pathway class: Glucosinolate Biosynthesis
Linked pathways: 9-(methylsulfanyl)-2-oxononanoate -> aliphatic glucosinolate biosynthesis, side chain elongation cycle
References: PMID 19483696, 20303821, 18799661, 18458837, 12049923, 15584955, 15358770

Summary:
Supporting evidence for this pathway in Arabidopsis thaliana col: The expected taxonomic range of the pathway includes Arabidopsis thaliana col, and, enzyme(s) that catalyzes one or more of the key reactions in this pathway were predicted in Arabidopsis thaliana col. Summary from MetaCyc: General Background Glucosinolates are secondary metabolites found in 16 plant families, including agriculturally important crop plants of the Brassicaceae such cabbage, mustard, oilseed rape, and broccoli, as well as the model plant Arabidopsis thaliana, and are responsible for the typical sharp taste and odor of these plants. The glucosinolates are substituted β-thioglucoside N-hydroxysulfates that are formed from any one of eight amino acids, namely, L-alanine, L-valine, L-leucine, L-isoleucine, L-phenylalanine, L-methionine, L-tyrosine and L-tryptophan. Over 115 naturally occurring glucosinolates have been identified. Much of the diversity amongst glucosinolates arises from the addition of different sized alkyl groups to the side chain of the amino acids, principally valine, phenylalanine and methionine [PMID 18458837]. They have been grouped into aliphatic, aromatic, and indolic types, depending on whether they are derived from methionine, phenylalanine and tyrosine, or tryptophan. Indolylmethyl glucosinolates are found mainly in leaves. For a review, see [PMID 12049923]. It should be noted that the anomeric configuration of the glucosinolates is presented in the literature in an inconsistent manner, sometimes as (E)-isomers and sometimes as (Z)-isomers. However, it is now accepted that while the early oxime is in (E)-configuration, the configuration is converted to (Z) by the activity of EC 1.14.14.43, or EC 1.14.14.45, and remains as such. Glucosinolates are stored in the vacuole and come into contact with the enzyme EC 3.2.1.147 (myrosinase) upon breakage of the cell. Myrosinase de-glucosylates the glucosinolates, resulting in formation of nitriles, isothiocyanates and thiocyanates. The precise product that is formed depends on the glucosinolate and whether an epithiospecifier protein is present. The breakdown products give the typical sharp taste and odor to many of the members of brassicaceae that are eaten, such as raddish and mustard. Arabidopsis has been shown to accumulate at least 23 different glucosinolates in both seeds and leaves. About This Pathway Most of our knowledge on glucosinolate metabolism came from studies in Arabidopsis thaliana, which accumulates over 30 different glucosinolates derived from chain-elongated L-methionine (ranging from L-homomethionine to L-hexahomomethionine), L-tryptophan, and L-phenylalanine. The majority of those are the aliphatic glucosinolates derived from chain-elongated methionine. The early part of the biosynthetic pathways leading to the formation of glucosinolates is very similar to that of the pathways involved in cyanogenic glucosides biosynthesis. The pathways begin with an amino acid N-monooxygenase, which is invariably a cytochrome P450 of the CYP79 family. The enzyme catalyzes the multistep conversion of the parent amino acid (or in some cases a chain-elongated form) into the corresponding oxime, the key intermediate of both glucosinolates and cyanogenic glucosides biosynthesis [PMID 11133994, 12464638, 12609033]. In glucosinolate synthesis, the oxime is converted into a glutathione conjugate by the action of different P450 enzymes that belong to the CYP83 family [PMID 11553739, 12970475, 26361733]. Most of the glutathione moiety is cleaved off by peptidases, leaving a thiohydroximate [PMID 19483696], which is subsequently decorated with a sugar [PMID 15584955] and a sulfate group [PMID 15358770], completing the glucosinolate core structure. The side chain is subsequently modified by different tailoring enzymes, resulting in the large variety of different glucosinolates.
